Pathway Engineered Enzymatic de novo Purine Nucleotide Synthesis
Pathway Engineered Enzymatic de novo Purine Nucleotide Synthesis. Heather L. Schultheisz, et al. ACS Chem Biol. 2008 Aug 15;3(8):499-511. PMC2746247, Figure 1

a) Conversion of Glucose to PRPP. Glucose and ATP are converted to glucose-6-phosphate (G6P) by the action of glucokinase (glk) with the production of ADP. G6P and NADP+ is converted to 6-phosphogluconate (6PG) by glucose-6-phosphate dehydrogenase (zwf) with the production of NADPH. 6PG and NADP+ is converted to ribulose-5-phosphate (Ru5P) by the action of 6-phosphogluconate dehydrogenase (gndA) with the production of NADPH. Phosphoriboisomerase (rpiA) interconverts Ru5P and ribose-5-phosphate (R5P). R5P and ATP are converted to phosphoribose-pyrophosphate (PRPP) by the action of PRPP synthase (prsA) with the production of AMP. b) Conversion of PRPP to ATP or GTP. PRPP and glutamine are converted to phosphoribose-amine (PRA) by the action of amidophosphoribosyl-transferase (purF) with the production of glutamine. PRA, glycine and ATP are converted to phosphoribosyl-glycinamide (GAR) by the action of phosphoribosylamine-glycine ligase (purD) with the production of ADP. GAR and 10-formyl-tetrahydrofolate are converted to phosphoribosyl-formylglycinamide (FGAR) by the action of phosphoribosyl-glycine amide formyltransferase (purN) with the production of tetrahydrofolate (THF). FGAR, glutamine and ATP are converted to phosphoribosyl-formylglycinamidine (FGAM) by the action of FGAM synthase (purL) with the production of glutamate and ADP. FGAM and ATP are converted to phosphoribosyl-aminoimidazole (AIR) by phosphoribosyl-formyl glycinamidine cyclo-ligase (purM) with the production of ADP. AIR, CO2 and ATP () are converted to phosphoribosyl-amino-carboxy-imidazole (CAIR) by the action of phosphoribosyl-amino-imidazole carboxylase (purE, purK) with the production of ADP. CAIR, aspartate and ATP are converted to phosphoribosyl-amino-succinocarboxamide-imidazole (SAICAR) by phosphoriobsyl-aminoimidazole-succino-carboxamide synthase (purC) with the production of ADP. SAICAR is converted to phosphoribosyl-amino-imidazole carboxamide (AICAR) by adenylosuccinate lyase (purB) with the production of fumarate. AICAR and 10-formyl-THF are converted to phosphoribosyl-formylamido-imidazole carboxamide (FAICAR) by the action of phophoribosylamino-imidazole-carboxamide formyltransferase (purH) with the production of THF. FAICAR is converted to inosine monophosphate (IMP) by IMP cyclohydrolase (purH) with the production of H2O. For ATP: IMP and GTP are converted to adenylosuccinate (AdS) by adenylosuccinate synthase (purA) with the production of GDP. AdS is converted to AMP by the action of purB with the production of fumarate. For GTP: IMP and NAD+ are converted to xanthosine monophosphate (XMP) by the action of IMP dehydrogenase (guaB) with the production of NADH. XMP, glutamine and ATP are converted to GMP by the action of GMP synthase (guaA) with the production of AMP and glutamate. c) Cofactor Regeneration Schemes. NTP Regeneration (Red). AMP and ATP are converted to ADP by the action of adenylate kinase (plsA). GMP and ATP are converted to GDP by the action of guanylate kinase (spoR) with the production of ADP. NDP’s and creatine phosphate are converted to NTP’s by the action of creatine phosphokinase (ckmT) with the production of creatine. Nicotinamide Adenine Dinucleotide Regeneration (Green). NAD(P)H, α-ketoglutarate (α-KG) and NH3 are converted to NAD(P)+ by the action of glutamate dehydrogenase (gdhA) with the production of glutamate. Glutamine Recycling (Purple). Glutamate, ATP and NH3 are converted to glutamine by the action of glutamine synthase (glnA) with the production of ADP. Aspartate Recycling (Orange). Fumarate and NH3 are converted to aspartate by the action of aspartate ammonia-lyase (aspA). Folate Regeneration (Blue). THF and serine are converted to 5,10-CH2-THF by the action of glycine hydroxymethyl-transferase (glyA) with the production of glycine. 5,10-CH2-THF and NADP+ is converted to 5,10-CH-THF by the action of methylene-THF dehydrogenase (folD) with the production of NADPH. 5,10-CH-THF is converted to 10-CHO (formyl) THF by the action of methenyl-THF cyclohydrolase (folD) with the production of H2O.

Text mining of the figure suggests these Homo sapiens genes: NDP, AIR, PURB
